Rbm17 (MGI:MGI:1924188)
GO-CAM causal activity model. Organism: Mus musculus.

Annotated activities:
- Rbm17 has protein binding; input Atxn1 [physical interaction: PMID 18337722]
Other statements:
- Rbm17 (located in nucleus) [direct assay: PMID 18337722]
- Rbm17 (part of protein-containing complex) [direct assay: PMID 18337722]